PARD3B-PARD6A-PRKCI complex
Homo sapiens, CORUM

Functions: apical junction assembly
Cell line: HeLa cells
Purification: coimmunoprecipitation; pull down
Reference: PMID 11260256

Subunits (3):
- PARD6A (par-6 family cell polarity regulator alpha): Partitioning defective 6 homolog alpha
- PRKCI (protein kinase C iota): Protein kinase C iota type
- PARD3B (par-3 family cell polarity regulator beta): Partitioning defective 3 homolog B
